One subsystem of papla-GEM, a genome-scale metabolic model of Papiliotrema laurentii: 60 reactions and 18 genes.

1. acetyl-CoA C-acyltransferase (palmitoyl-CoA), EC 2.3.1.16
   3-oxooctadecanoyl-CoA + coenzyme A => acetyl-CoA + palmitoyl-CoA  (peroxisome)
   Genes: PAPLA_00899 or PAPLA_01492 or PAPLA_01644

2. acyl-CoA oxidase (hexadecanoyl-CoA), EC 1.3.3.6
   oxygen + palmitoyl-CoA => hexadec-2-enoyl-CoA + hydrogen peroxide  (peroxisome)
   Genes: PAPLA_02012 or PAPLA_02013

3. acetyl-CoA C-acyltransferase (tetracosanoyl-CoA), EC 2.3.1.16
   3-oxohexacosanoyl-CoA + coenzyme A => acetyl-CoA + tetracosanoyl-CoA  (peroxisome)
   Genes: PAPLA_00899 or PAPLA_01492 or PAPLA_01644

4. acyl-CoA oxidase (tetracosanoyl-CoA), EC 1.3.3.6
   oxygen + tetracosanoyl-CoA => hydrogen peroxide + trans-tetracos-2-enoyl-CoA  (peroxisome)
   Genes: PAPLA_02012 or PAPLA_02013

5. acetyl-CoA C-acyltransferase (myristoyl-CoA), EC 2.3.1.16
   3-oxopalmitoyl-CoA + coenzyme A => acetyl-CoA + myristoyl-CoA  (peroxisome)
   Genes: PAPLA_00899 or PAPLA_01492 or PAPLA_01644

6. acyl-CoA oxidase (tetradecanoyl-CoA), EC 1.3.3.6
   myristoyl-CoA + oxygen => hydrogen peroxide + trans-tetradec-2-enoyl-CoA  (peroxisome)
   Genes: PAPLA_02012 or PAPLA_02013

7. acetyl-CoA C-acetyltransferase, EC 2.3.1.9
   2 acetyl-CoA => acetoacetyl-CoA + coenzyme A  (cytoplasm)
   Genes: PAPLA_00899 or PAPLA_01492 or PAPLA_01644

8. acetyl-CoA C-acetyltransferase, EC 2.3.1.9
   2 acetyl-CoA => acetoacetyl-CoA + coenzyme A  (mitochondrion)
   Genes: PAPLA_00899 or PAPLA_01492 or PAPLA_01644

9. acetyl-CoA C-acyltransferase (lauroyl-CoA), EC 2.3.1.16
   3-oxotetradecanoyl-CoA + coenzyme A => acetyl-CoA + lauroyl-CoA  (peroxisome)
   Genes: PAPLA_00899 or PAPLA_01492 or PAPLA_01644

10. acyl-CoA oxidase (dodecanoyl-CoA), EC 1.3.3.6
   lauroyl-CoA + oxygen => hydrogen peroxide + trans-dodec-2-enoyl-CoA  (peroxisome)
   Genes: PAPLA_02012 or PAPLA_02013

11. acetyl-CoA C-acyltransferase (octanoyl-CoA), EC 2.3.1.16
   3-oxodecanoyl-CoA + coenzyme A => acetyl-CoA + octanoyl-CoA  (peroxisome)
   Genes: PAPLA_00899 or PAPLA_01492 or PAPLA_01644

12. acyl-CoA oxidase (octanoyl-CoA), EC 1.3.3.6
   octanoyl-CoA + oxygen => hydrogen peroxide + trans-oct-2-enoyl-CoA  (peroxisome)
   Genes: PAPLA_02012 or PAPLA_02013

13. acetyl-CoA C-acyltransferase (decanoyl-CoA), EC 2.3.1.16
   3-oxolauroyl-CoA + coenzyme A => acetyl-CoA + decanoyl-CoA  (peroxisome)
   Genes: PAPLA_00899 or PAPLA_01492 or PAPLA_01644

14. acyl-CoA oxidase (decanoyl-CoA), EC 1.3.3.6
   decanoyl-CoA + oxygen => hydrogen peroxide + trans-dec-2-enoyl-CoA  (peroxisome)
   Genes: PAPLA_02012 or PAPLA_02013

15. acyl-CoA oxidase (hexacosanoyl-CoA), EC 1.3.3.6
   hexacosanoyl-CoA + oxygen => hydrogen peroxide + trans-hexacos-2-enoyl-CoA  (peroxisome)
   Genes: PAPLA_02012 or PAPLA_02013

16. mitochondrial alcohol dehydrogenase, EC 1.1.1.1
   acetaldehyde + H+ + NADH => ethanol + NAD  (mitochondrion)
   Genes: PAPLA_02635

17. aldehyde dehydrogenase (2-methylbutanol, NAD), EC 1.1.1.-, 1.1.1.1, 1.1.1.284
   2-methylbutanal + H+ + NADH => 2-methylbutanol + NAD  (cytoplasm)
   Genes: PAPLA_02635 or PAPLA_04110

18. aldehyde dehydrogenase (2-methylbutanol, NAD), EC 1.1.1.1
   2-methylbutanal + H+ + NADH => 2-methylbutanol + NAD  (mitochondrion)
   Genes: PAPLA_02635

19. aldehyde dehydrogenase (2-phenylethanol, NAD), EC 1.1.1.-, 1.1.1.1, 1.1.1.284
   H+ + NADH + phenylacetaldehyde => 2-phenylethanol + NAD  (cytoplasm)
   Genes: PAPLA_02635 or PAPLA_04110

20. aldehyde dehydrogenase (2-phenylethanol, NAD), EC 1.1.1.1
   H+ + NADH + phenylacetaldehyde => 2-phenylethanol + NAD  (mitochondrion)
   Genes: PAPLA_02635

21. aldehyde dehydrogenase (acetylaldehyde, NAD), EC 1.2.1.5
   acetaldehyde + H2O + NAD => acetate + 2 H+ + NADH  (mitochondrion)
   Genes: PAPLA_00036 or PAPLA_01760 or PAPLA_02435 or PAPLA_03515 or PAPLA_04152 or PAPLA_04722 or PAPLA_05667

22. aldehyde dehydrogenase (acetylaldehyde, NADP), EC 1.2.1.5
   acetaldehyde + H2O + NADP(+) => acetate + 2 H+ + NADPH  (mitochondrion)
   Genes: PAPLA_00036 or PAPLA_01760 or PAPLA_02435 or PAPLA_03515 or PAPLA_04152 or PAPLA_04722 or PAPLA_05667

23. aldehyde dehydrogenase (indole-3-acetaldehyde, NAD), EC 1.2.1.5
   H2O + indol-3-ylacetaldehyde + NAD => 2 H+ + indole-3-acetate + NADH  (mitochondrion)
   Genes: PAPLA_00036 or PAPLA_01760 or PAPLA_02435 or PAPLA_03515 or PAPLA_04152 or PAPLA_04722 or PAPLA_05667

24. aldehyde dehydrogenase (indole-3-acetaldehyde, NADP), EC 1.2.1.4
   H2O + indol-3-ylacetaldehyde + NADP(+) => 2 H+ + indole-3-acetate + NADPH  (cytoplasm)
   Genes: PAPLA_01760 or PAPLA_02435 or PAPLA_03515 or PAPLA_04152 or PAPLA_04722 or PAPLA_05667

25. aldehyde dehydrogenase (indole-3-acetaldehyde, NADP), EC 1.2.1.5
   H2O + indol-3-ylacetaldehyde + NADP(+) => 2 H+ + indole-3-acetate + NADPH  (mitochondrion)
   Genes: PAPLA_00036 or PAPLA_01760 or PAPLA_02435 or PAPLA_03515 or PAPLA_04152 or PAPLA_04722 or PAPLA_05667

26. aldehyde dehydrogenase (isoamyl alcohol, NAD), EC 1.1.1.-, 1.1.1.1, 1.1.1.284
   3-methylbutanal + H+ + NADH => isoamylol + NAD  (cytoplasm)
   Genes: PAPLA_02635 or PAPLA_04110

27. aldehyde dehydrogenase (isoamyl alcohol, NAD), EC 1.1.1.1
   3-methylbutanal + H+ + NADH => isoamylol + NAD  (mitochondrion)
   Genes: PAPLA_02635

28. aldehyde dehydrogenase (isobutyl alcohol, NAD), EC 1.1.1.-, 1.1.1.1, 1.1.1.284
   H+ + isobutyraldehyde + NADH => isobutanol + NAD  (cytoplasm)
   Genes: PAPLA_02635 or PAPLA_04110

29. aldehyde dehydrogenase (isobutyl alcohol, NAD), EC 1.1.1.1
   H+ + isobutyraldehyde + NADH => isobutanol + NAD  (mitochondrion)
   Genes: PAPLA_02635

30. aldehyde dehydrogenase (tryptophol, NAD), EC 1.1.1.-, 1.1.1.1, 1.1.1.284
   H+ + indol-3-ylacetaldehyde + NADH => NAD + tryptophol  (cytoplasm)
   Genes: PAPLA_02635 or PAPLA_04110

31. aldehyde dehydrogenase (tryptophol, NAD), EC 1.1.1.1
   H+ + indol-3-ylacetaldehyde + NADH => NAD + tryptophol  (mitochondrion)
   Genes: PAPLA_02635

32. Aminobutyraldehyde dehydrogenase, EC 1.2.1.5
   4-aminobutanal + H2O + NAD => gamma-aminobutyrate + 2 H+ + NADH  (mitochondrion)
   Genes: PAPLA_00036 or PAPLA_01760 or PAPLA_02435 or PAPLA_03515 or PAPLA_04152 or PAPLA_04722 or PAPLA_05667

33. formaldehyde dehydrogenase, EC 1.1.1.-, 1.1.1.1, 1.1.1.284
   formaldehyde + glutathione + NAD => H+ + NADH + S-formylglutathione  (cytoplasm)
   Genes: PAPLA_04110

34. acyl-CoA oxidase (palmitoleoyl-CoA), EC 1.3.3.6
   oxygen + palmitoleoyl-CoA(4-) => hydrogen peroxide + trans-2,cis-9-hexadecadienoyl-CoA  (peroxisome)
   Genes: PAPLA_02012 or PAPLA_02013

35. acyl-CoA oxidase (oleoyl-CoA), EC 1.3.3.6
   oleoyl-CoA + oxygen => hydrogen peroxide + trans-2,cis-9-octadecadienoyl-CoA  (peroxisome)
   Genes: PAPLA_02012 or PAPLA_02013

36. acetyl-CoA C-acyltransferase (acetyl-CoA), EC 2.3.1.16
   coenzyme A + acetoacetyl-CoA => 2 acetyl-CoA  (peroxisome)
   Genes: PAPLA_00899 or PAPLA_01492 or PAPLA_01644

37. acetyl-CoA C-acyltransferase (butanoyl-CoA), EC 2.3.1.16
   coenzyme A + 3-oxohexanoyl-CoA => acetyl-CoA + butanoyl-CoA  (peroxisome)
   Genes: PAPLA_00899 or PAPLA_01492 or PAPLA_01644

38. acyl-CoA oxidase (butanoyl-CoA), EC 1.3.3.6
   oxygen + butanoyl-CoA => hydrogen peroxide + but-2-enoyl-CoA  (peroxisome)
   Genes: PAPLA_02012 or PAPLA_02013

39. acetyl-CoA C-acyltransferase (hexanoyl-CoA), EC 2.3.1.16
   coenzyme A + 3-oxooctanoyl-CoA => acetyl-CoA + hexanoyl-CoA  (peroxisome)
   Genes: PAPLA_00899 or PAPLA_01492 or PAPLA_01644

40. acyl-CoA oxidase (hexanoyl-CoA), EC 1.3.3.6
   oxygen + hexanoyl-CoA => hydrogen peroxide + trans-hex-2-enoyl-CoA  (peroxisome)
   Genes: PAPLA_02012 or PAPLA_02013

41. acetyl-CoA C-acyltransferase (stearoyl-CoA), EC 2.3.1.16
   coenzyme A + 3-oxoicosanoyl-CoA => acetyl-CoA + stearoyl-CoA  (peroxisome)
   Genes: PAPLA_00899 or PAPLA_01492 or PAPLA_01644

42. acyl-CoA oxidase (octadecanoyl-CoA), EC 1.3.3.6
   oxygen + stearoyl-CoA => hydrogen peroxide + trans-octadec-2-enoyl-CoA  (peroxisome)
   Genes: PAPLA_02012 or PAPLA_02013

43. acetyl-CoA C-acyltransferase (icosanoyl-CoA), EC 2.3.1.16
   coenzyme A + 3-oxodocosanoyl-CoA => acetyl-CoA + icosanoyl-CoA  (peroxisome)
   Genes: PAPLA_00899 or PAPLA_01492 or PAPLA_01644

44. acyl-CoA oxidase (icosanoyl-CoA), EC 1.3.3.6
   oxygen + icosanoyl-CoA => hydrogen peroxide + trans-icos-2-enoyl-CoA  (peroxisome)
   Genes: PAPLA_02012 or PAPLA_02013

45. acetyl-CoA C-acyltransferase (docosanoyl-CoA), EC 2.3.1.16
   coenzyme A + 3-oxotetracosanoyl-CoA => acetyl-CoA + docosanoyl-CoA  (peroxisome)
   Genes: PAPLA_00899 or PAPLA_01492 or PAPLA_01644

46. acyl-CoA oxidase (docosanoyl-CoA), EC 1.3.3.6
   oxygen + docosanoyl-CoA => hydrogen peroxide + trans-docos-2-enoyl-CoA  (peroxisome)
   Genes: PAPLA_02012 or PAPLA_02013

47. acetyl-CoA C-acyltransferase (cis-tetradec-7-enoyl-CoA), EC 2.3.1.16
   coenzyme A + 3-oxo-cis-hexadec-9-enoyl-CoA => acetyl-CoA + cis-tetradec-7-enoyl-CoA  (peroxisome)
   Genes: PAPLA_00899 or PAPLA_01492 or PAPLA_01644

48. acyl-CoA oxidase (cis-tetradec-7-enoyl-CoA), EC 1.3.3.6
   oxygen + cis-tetradec-7-enoyl-CoA => hydrogen peroxide + trans-2,cis-7-tetradecadienoyl-CoA  (peroxisome)
   Genes: PAPLA_02012 or PAPLA_02013

49. acetyl-CoA C-acyltransferase (cis-dodec-5-enoyl-CoA), EC 2.3.1.16
   coenzyme A + 3-oxo-cis-tetradec-7-enoyl-CoA => acetyl-CoA + cis-dodec-5-enoyl-CoA  (peroxisome)
   Genes: PAPLA_00899 or PAPLA_01492 or PAPLA_01644

50. acyl-CoA oxidase (cis-dodec-5-enoyl-CoA), EC 1.3.3.6
   oxygen + cis-dodec-5-enoyl-CoA => hydrogen peroxide + trans-2,cis-5-dodecadienoyl-CoA  (peroxisome)
   Genes: PAPLA_02012 or PAPLA_02013

51. acetyl-CoA C-acyltransferase (cis-dec-3-enoyl-CoA), EC 2.3.1.16
   coenzyme A + 3-oxo-cis-dodec-5-enoyl-CoA => acetyl-CoA + cis-dec-3-enoyl-CoA  (peroxisome)
   Genes: PAPLA_00899 or PAPLA_01492 or PAPLA_01644

52. acetyl-CoA C-acyltransferase (cis-hexadec-7-enoyl-CoA), EC 2.3.1.16
   coenzyme A + 3-oxo-cis-octadec-9-enoyl-CoA => acetyl-CoA + cis-hexadec-7-enoyl-CoA  (peroxisome)
   Genes: PAPLA_00899 or PAPLA_01492 or PAPLA_01644

53. acyl-CoA oxidase (cis-hexadec-7-enoyl-CoA), EC 1.3.3.6
   oxygen + cis-hexadec-7-enoyl-CoA => hydrogen peroxide + trans-2,cis-7-hexadecadienoyl-CoA  (peroxisome)
   Genes: PAPLA_02012 or PAPLA_02013

54. acetyl-CoA C-acyltransferase (cis-tetradec-5-enoyl-CoA), EC 2.3.1.16
   coenzyme A + 3-oxo-cis-hexadec-7-enoyl-CoA => acetyl-CoA + cis-tetradec-5-enoyl-CoA  (peroxisome)
   Genes: PAPLA_00899 or PAPLA_01492 or PAPLA_01644

55. acyl-CoA oxidase (cis-tetradec-5-enoyl-CoA), EC 1.3.3.6
   oxygen + cis-tetradec-5-enoyl-CoA => hydrogen peroxide + trans-2,cis-5-tetradecadienoyl-CoA  (peroxisome)
   Genes: PAPLA_02012 or PAPLA_02013

56. acetyl-CoA C-acyltransferase (cis-dodec-3-enoyl-CoA), EC 2.3.1.16
   coenzyme A + 3-oxo-cis-tetradec-5-enoyl-CoA => acetyl-CoA + cis-dodec-3-enoyl-CoA  (peroxisome)
   Genes: PAPLA_00899 or PAPLA_01492 or PAPLA_01644

57. glutaryl-CoA dehydrogenase
   glutaryl-CoA + FAD => crotonoyl-CoA + carbon dioxide + FADH2  (mitochondrion)
   Genes: PAPLA_01932 or (PAPLA_03721 and PAPLA_03685 and PAPLA_02484)
   Evidence: PMID 051946

58. alcohol dehydrogenase (ethanol to acetaldehyde), EC 1.1.1.1
   ethanol + NAD => acetaldehyde + H+ + NADH  (cytoplasm)
   Genes: PAPLA_02635

59. aldehyde dehydrogenase (acetaldehyde, NADP), EC 1.2.1.4
   acetaldehyde + H2O + NADP(+) => acetate + 2 H+ + NADPH  (cytoplasm)
   Genes: PAPLA_01760 or PAPLA_02435 or PAPLA_03515 or PAPLA_04152 or PAPLA_04722 or PAPLA_05667

60. alcohol dehydrogenase, (acetaldehyde to ethanol), EC 1.1.1.1
   acetaldehyde + H+ + NADH => ethanol + NAD  (cytoplasm)
   Genes: PAPLA_02635

Subsystem: Fatty acid degradation